Arid2: innate immunity interactions
Curated in InnateDB. Organism: Mus musculus.

Complex of 4 interactors (physical association). anti tag coimmunoprecipitation, stem cell, PMID 18809673